Pathway figure: Regulation of C/EBPB in MDSCs
Paper: The CCAAT/Enhancer-Binding Protein Family: Its Roles in MDSC Expansion and Function. Wenxin Wang, et al. Front Immunol. 2019;10:1804. PMC6684943, F1
Possible Homo sapiens genes, matched automatically to the figure's text: LAP, CEBPB, ARG1, MT-CO2, NOS2
Possible Mus musculus genes, matched automatically to the figure's text: Stat3, mt-Co2, Nos2

Caption: Regulation of C/EBPβ in MDSCs. Stimulation by G-CSF, GM-CSF, IL-6, or other factors strongly induces C/EBPβ expression in MDSCs. The JAK-STAT3 signaling pathway may function as an upstream regulator of C/EBPβ. Three isoforms of C/EBPβ are generated from its mRNA through a ribosomal scanning mechanism. In addition, C/EBPβ cooperates with p-STAT3 or NF-κB by sharing the same target genes. On the one hand, C/EBPβ LAP* and LAP function as transcriptional activators of the expression of immunosuppressive genes such as Arg-1, NOS2, NOX2, or COX2, whereas LIP attenuates function by blocking LAP and LAP* signaling. On the other hand, C/EBPβ affects the differentiation and expansion of MDSCs by regulating IL-6, CSFs, CSFRs, MMPs, or other factors.
